Organism: Homo sapiens
EC: 3.4.24.-
Location: Membrane; Single-pass type I membrane protein; Extracellular side (Potential)
General function: Involved in metalloendopeptidase activity
Specific function: Endopeptidase that degrades various components of the extracellular matrix. May activate progelatinase A
Domains: Hemopexin (PF00045), Peptidase_M10 (PF00413), PG_binding_1 (PF01471), DUF3377 (PF11857)

Associated metabolites
Calcium; Marimastat (PMID 10852638, 10669951)

Gene Ontology
Component: extracellular matrix; extracellular region part
Function: cation binding; metalloendopeptidase activity; endopeptidase activity; metallopeptidase activity; peptidase activity, acting on l-amino acid peptides; peptidase activity; calcium ion binding; zinc ion binding; transition metal ion binding; hydrolase activity; catalytic activity; binding; metal ion binding; ion binding
Process: macromolecule metabolic process; metabolic process; protein metabolic process; proteolysis

References
PMID 15489334, PMID 18691976, PMID 16959974, PMID 7649159, PMID 9119382, PMID 9461298

Protein: Matrix metalloproteinase-15 (gene MMP15, UniProt P51511, HMDBP07804, locus 16q13); also called MMP-15, MT-MMP 2, MT2-MMP, MT2MMP, MTMMP2, Membrane-type matrix metalloproteinase 2, Membrane-type-2 matrix metalloproteinase, SMCP-2